# yjfY

Organism: Escherichia coli K-12 MG1655
Source: RegulonDB 14.5
Location: 4424516-4424791, reverse strand
Promoter sequences: the transcription start is the capital letter

Genes in order:
1. yjfY (b4199): DUF1471 domain-containing protein YjfY

Transcription units:
- yjfY; activated by ppGpp; repressed by GlaR. Weak evidence.
